Pathway figure: Sample queries from our experiments
Paper: RINQ: Reference-based Indexing for Network Queries. Günhan Gülsoy, et al. Bioinformatics. 2011 Jul 1;27(13):i149-i158. PMC3117351, F7

Caption: Sample queries from our experiments. (a) A subnetwork of ErbB signaling pathway of Rattus Norvegicus (rat). (b) A subnetwork of VEGF signaling pathway of Mus Musculus (mouse).
